Organism: Xanthomonas citri pv. citri (strain 306)

Sub-pathway: dUMP from dCTP (dUTP route)
Step 1 of 2: dCTP deaminase, gene dcd (XAC2740), UniProt Q8PJ05, EC 3.5.4.13
  dCTP + H2O + H(+) = dUTP + NH4(+) [RHEA:22680]
  Evidence for the pathway: by sequence model
Step 2 of 2: Deoxyuridine 5'-triphosphate nucleotidohydrolase, gene dut (XAC3913), UniProt Q8PFR5, EC 3.6.1.23
  dUTP + H2O = dUMP + diphosphate + H(+) [RHEA:10248]
  Cofactors: Mg(2+)
  Evidence for the pathway: by sequence model

Pathway: dUMP biosynthesis (pyrimidine metabolism) in Xanthomonas citri pv. citri (strain 306).
